SLC5A12 (Homo sapiens): relations recorded in Comparative Toxicogenomics Database
Gene-to-gene relations here were derived automatically, often by joining two papers through a shared chemical. They need not mean that one gene acts on the other.

SLC5A12 has its expression controlled by NOG [PMID 27188386].
SLC5A12 is affected by 8-Br-cAMP [PMID 22079614]; Arsenic Trioxide [PMID 15761015]; O-methyleugenol [PMID 32234424]; Resveratrol [PMID 23557933]; benzo[a]pyrene [PMID 27901495, 32234424]; bis(2-ethylhexyl) phthalate [PMID 31163220]; cadmium atom [PMID 24376830, 35301059]; copper(II) sulfate [PMID 19549813]; cytarabine [PMID 21198554]; dorsomorphin [PMID 27188386]; doxorubicin [PMID 30031762]; folic acid [PMID 21867686]; hydrogen peroxide [PMID 20044591]; methylmercury chloride [PMID 28001369]; perfluorononanoic acid [PMID 32588087]; rifampicin [PMID 27199754]; silicon dioxide [PMID 25895662]; trichostatin A [PMID 24935251, 26272509]; valproic acid [PMID 25979313, 26272509, 27188386]; vorinostat [PMID 27188386].